# yybP-ykoY regulon

Organism: Burkholderia pseudomallei K96243
Source: RegPrecise 3
Regulator type: RNA regulatory element
Size: 1 genes in 1 operons
Method: comparative genomics reconstruction; positions are relative to the first gene's start codon

Regulated operons:
- COG2119. Element: CGCTCCTCATTGGGG... at -212 (score 35.6). Genes: COG2119 (BPSL2542): Probable transmembrane protein.

Regulator family: RF00080
Regulog: yybP-ykoY - Burkholderia
